NPHS1: innate immunity interactions
Curated in InnateDB. Organism: Homo sapiens.

- FYN interacts with NPHS1 (physical association). affinity chromatography technology, PMID 12846735; affinity chromatography technology, PMID 12668668; pull down, epithelial cell, embryonic kidney cell line, PMID 15634346
- NPHS1 interacts with Iqgap1 (physical association). pull down, podocyte, PMID 15634346
- NPHS1 interacts with NPHS2 (physical association). affinity chromatography technology, PMID 11733557; pull down, epithelial cell, embryonic kidney cell line, PMID 15634346